Curated chemical-gene interactions, Comparative Toxicogenomics Database
Organism: Mus musculus

The compound results in decreased expression of protein:
- Acadvl, Atp5f1a, Atp5f1b, Atp5f1c, Etfdh, Hadhb, Idh3a, Immt, Mdh2, Pdha1, Phb2, Slc25a11, Sucla2, Vdac1 (PMID 34246718)

The compound results in increased activity of protein:
- Casp3 (PMID 16215684)
- Casp8 (PMID 32894303)

The compound affects the localization of protein:
- Calr (PMID 20003823)

The compound results in decreased activity of protein:
- Cs (PMID 34246718)

The compound results in increased expression of protein:
- Ywhae (PMID 32894303)

Interactions in context:
- oxfendazole inhibits the reaction [ABCG2 protein affects the transport of the compound] (PMID 15703302)
- acetyl-aspartyl-glutamyl-valyl-aspartal inhibits the reaction [the compound results in increased activity of CASP3 protein] (PMID 16215684)

Effects on cell and tissue processes:
- CALR protein affects the reaction [the compound results in increased apoptotic cell clearance], in Lower Extremity (PMID 17187072)
- CALR protein affects the reaction [the compound results in increased apoptotic cell clearance], in Intestine, Large, Cell Line, Tumor (PMID 17187072)
- the compound results in increased apoptotic cell clearance, in Lower Extremity (PMID 17187072)
- the compound results in increased apoptotic cell clearance, in Intestine, Large, Cell Line, Tumor (PMID 17187072)
- the compound results in increased apoptotic DNA fragmentation, in Skin, Cell Line, Tumor (PMID 20003823)
- the compound results in increased apoptotic process, in Skin, Cell Line, Tumor (PMID 20003823)
- the compound results in increased apoptotic process, in Myocytes, Cardiac, Cell Line (PMID 32894303)
- the compound affects ATP metabolic process, in Myocytes, Cardiac, Cell Line (PMID 32894303)
- [the compound affects ATP metabolic process] which results in increased abundance of Adenosine Triphosphate, in Myocytes, Cardiac, Cell Line (PMID 32894303)
- the compound results in increased cell death, in Intestine, Large, Cell Line, Tumor (PMID 17187072)
- the compound results in increased cell death, in Lower Extremity (PMID 17187072)
- the compound results in decreased cell population proliferation, in Skin, Cell Line, Tumor (PMID 20003823)
- the compound results in decreased cellular metabolic process, in Myocytes, Cardiac, Cell Line (PMID 32894303)
- Buthionine Sulfoximine affects the reaction [[the compound affects glutathione metabolic process] which affects the abundance of Glutathione], in Myocytes, Cardiac, Cell Line, Intracellular Space (PMID 32894303)
- the compound affects glutathione metabolic process, in Myocytes, Cardiac, Cell Line, Intracellular Space (PMID 32894303)
- [the compound affects glutathione metabolic process] which affects the abundance of Glutathione, in Myocytes, Cardiac, Cell Line, Intracellular Space (PMID 32894303)
- [the compound affects glutathione metabolic process] which results in increased abundance of Glutathione Disulfide, in Myocytes, Cardiac, Cell Line, Intracellular Space (PMID 32894303)
- the compound results in decreased lactic acid secretion, in Myocytes, Cardiac, Cell Line (PMID 32894303)
- CALR protein affects the reaction [the compound results in increased leukocyte mediated cytotoxicity], in Lower Extremity (PMID 17187072)
- the compound affects leukocyte mediated cytotoxicity, in Skin (PMID 20003823)
- the compound results in increased leukocyte mediated cytotoxicity, in Lower Extremity (PMID 17187072)
- the compound results in increased lipid droplet formation, in Myocytes, Cardiac (PMID 34246718)
- the compound results in increased lysosome organization, in Myocytes, Cardiac, Lysosomes (PMID 34246718)
- the compound results in increased mitochondrial depolarization, in Myocytes, Cardiac, Cell Line, Mitochondria (PMID 32894303)
- the compound affects mitochondrion organization, in Myocytes, Cardiac, Mitochondria (PMID 34246718)
- the compound inhibits the reaction [Vitamin A results in increased positive regulation of retinoic acid receptor signaling pathway], in Embryo, Mammalian, Fibroblasts, Cell Line (PMID 26820057)
- the compound results in increased protein oxidation, in Heart (PMID 25582955)

Compound: Mitoxantrone (MeSH D008942)
